Different nociceptive genes are expressed associated with visceral pain symptoms
Transcriptome Profiling Suggests Molecular Sexual Dimorphism in Lumbosacral Dorsal Root Ganglia and Sex-specific Mechanisms Underlying Visceral Pain. Sathish Kumar Yesupatham, et al. Physiol Genomics. 2026 Jan 01;58(1). PMC12704462, F5

Different nociceptive genes are expressed associated with visceral pain symptoms. (A-B) Ingenuity pathway analysis software was used to identify the genes (P value <0.1) involved in the nociception in the male (A) and female (B) mice. Blue color represents downregulation and red represents upregulation of identified DEGs. (C-D) Ingenuity pathway analysis relative comparison shows sexual dimorphism in the process of nociception, mechanical nociception, hyperalgesia, and analgesia. (C) IPA suggested strong inhibition of analgesia pathway and activation of nociception and mechanical nociception pathways in male DRG. (D) IPA suggested strong activation of analgesia pathway and mild activation of nociception pathway in female DRG. Mild inhibition of hyperalgesia pathway is also suggested in female DRG

Possible Homo sapiens genes, matched automatically to the figure's text: PENK, AGT, WNT5A, CCK, NTS, NGF, EDN1, CLEC11A, SLC6A4, HPSE, KCNQ1, PTPN5, MRGPRF, CALCRL, P2RY6, OXTR, HCRTR2, RAMP1, DRD2, CX3CR1, GRM3, NTSR2, HAP1, PRKCG, EPHX2, BTG2, SCN4A, MME, CTSS, PTGIS, STING1, PTGDS, PSMB8, CX3CL1, ADCY1, AVPR1A, CHRNA4, HOXB8, LMX1B, KCNA1, BAMBI, TLR2, FRMPD4, GPR171, CHRM2
Possible Mus musculus genes, matched automatically to the figure's text: Penk, Agt, Wnt5a, Cck, Nts, Ngf, Edn1, Clec11a, Slc6a4, Hpse, Kcnq1, Ptpn5, Mrgprf, Calcrl, P2ry6, Oxtr, Hcrtr2, Ramp1, Drd2, Cx3cr1, Grm3, Ntsr2, Hap1, Prkcg, Ephx2, Btg2, Scn4a, Mme, Ctss, Ptgis, Sting1, Ptgds, Psmb8, Cx3cl1, Adcy1, Avpr1a, Chrna4, Hoxb8, Lmx1b, Kcna1, Bambi, Tlr2, Frmpd4, Gpr171, Chrm2
